Curated chemical-gene interactions, Comparative Toxicogenomics Database (part 1 of 2)
Organism: Homo sapiens

The compound results in increased expression of mRNA:
- IGFBP4, NRIP1, PDZK1, RBBP8, RPS6KA3, SLC7A5, TPD52L1 (PMID 15757668)
- BRCA1, CCND1, COX7A2L, EBAG9, JUN, MYC (PMID 17266178)
- CXCL12, GREB1, PGR, PRSS23 (PMID 23384675)
- ESR1, NCOA1, TNFRSF11B (PMID 27576059)
- ME1, UGT2B17 (PMID 16865672)
- MYBL1, SGK1 (PMID 33405908)
- CPT1A (PMID 16362726)
- ESR2 (PMID 16033089)
- FOS (PMID 17142977)
- MT2A (PMID 10656621)
- TFF1 (PMID 16965913)

The compound results in decreased expression of mRNA:
- ARHGDIA, ENO3, PRKCD, SLC12A2, TP53I11 (PMID 15757668)
- DUSP4, IGF1R, KLK3, NKX3-1, STK39 (PMID 16865672)
- IL6, TNFSF11 (PMID 27576059)
- COMT (PMID 18192686)
- CXCL8 (PMID 21056929)
- CYP19A1 (PMID 16965912)
- CYP1A1 (PMID 18451504)
- ESR1 (PMID 16033089)
- LAMP3 (PMID 20678512)
- NQO1 (PMID 18497090)

The compound results in decreased activity of protein:
- CYP2C9, CYP2D6, CYP3A4 (PMID 18420780)
- CDK2 (PMID 11322924)
- CDK4 (PMID 21161820)
- COMT (PMID 18192686)
- CYP19A1 (PMID 16023337)
- CYP1A1 (PMID 18497090)
- CYP1B1 (PMID 15479032)
- SLC2A1 (PMID 14642735)
- TPO (PMID 31629072)

The compound results in increased activity of protein:
- ESR1, ESR2 (PMID 16118406)
- CASP3 (PMID 12791511)
- CHAT (PMID 16428827)
- CKB (PMID 16621514)
- NOS3 (PMID 16840783)
- UGT1A1 (PMID 16051636)

The compound results in increased expression of protein:
- ESR1, NCOA1, TNFRSF11B (PMID 27576059)
- CPT1A (PMID 16362726)
- ESR2 (PMID 16033089)
- PGR (PMID 17142977)
- TP53 (PMID 19800779)

The compound binds to protein:
- AHR (PMID 20436506)
- ESR1 (PMID 12598185)
- ESR2 (PMID 12224631)
- THRA (PMID 29688519)

The compound results in decreased expression of protein:
- BCL2, BCL2L1 (PMID 12791511)
- ESR1 (PMID 16033089)
- TNFSF11 (PMID 27576059)

The compound results in increased phosphorylation of protein:
- MAPK1, MAPK3 (PMID 16840783)
- PTK2 (PMID 12421874)

The compound results in decreased expression of:
- CCNA2, PCNA (PMID 21161820)

The compound metabolite results in increased expression of mRNA:
- ALPG (PMID 15993745)

The compound results in increased expression of:
- CDKN1A (PMID 21161820)

The compound results in increased activity of protein alternative form:
- ESR2 (PMID 17266178)

The compound results in decreased secretion of protein:
- IL6 (PMID 27576059)

The compound results in increased cleavage of protein:
- PARP1 (PMID 12791511)

Interactions in context:
- [Genistein co-treated with the compound co-treated with glycitein] results in decreased expression of ABCA1 mRNA (PMID 16963248)
- the compound inhibits the reaction [Elacridar inhibits the reaction [ABCB1 protein results in decreased uptake of Rhodamine 123]] (PMID 34217736)
- the compound promotes the reaction [ABCC1 protein results in increased hydrolysis of Adenosine Triphosphate] (PMID 16156793)
- the compound inhibits the reaction [ABCC4 protein results in increased export of Cyclic GMP] (PMID 16156793)
- the compound promotes the reaction [ABCC4 protein results in increased hydrolysis of Adenosine Triphosphate] (PMID 16156793)
- the compound inhibits the reaction [ABCC5 protein results in decreased susceptibility to Thioguanine] (PMID 16156793)
- the compound inhibits the reaction [ABCC5 protein results in increased export of 2',7'-bis(carboxyethyl)-5(6)-carboxyfluorescein] (PMID 16156793)
- [the compound co-treated with daidzin co-treated with genistin co-treated with Genistein co-treated with glycitin co-treated with glycitein] results in decreased expression of ACSL3 mRNA (PMID 27424125)
- [Genistein co-treated with the compound co-treated with glycitein] results in decreased expression of ADD2 mRNA (PMID 16963248)
- [the compound co-treated with daidzin co-treated with genistin co-treated with Genistein co-treated with glycitin co-treated with glycitein] affects the expression of ALDH1A2 mRNA (PMID 27424125)
- [the compound binds to ESR1 protein] which results in increased activity of ALPL protein (PMID 12650720)
- Fulvestrant inhibits the reaction [[the compound binds to ESR1 protein] which results in increased activity of ALPL protein] (PMID 12650720)
- [the compound co-treated with daidzin co-treated with genistin co-treated with Genistein co-treated with glycitin co-treated with glycitein] affects the expression of ANPEP mRNA (PMID 27424125)
- the compound promotes the reaction [TGFB1I1 protein results in increased activity of AR protein] (PMID 17252558)
- [the compound co-treated with daidzin co-treated with genistin co-treated with Genistein co-treated with glycitin co-treated with glycitein] results in increased expression of ATOH8 mRNA (PMID 27424125)
- [Genistein co-treated with the compound co-treated with glycitein] results in decreased expression of ATP6V0A2 mRNA (PMID 16963248)
- [Genistein co-treated with the compound co-treated with glycitein] results in increased expression of BAZ1A mRNA (PMID 16963248)
- [the compound co-treated with daidzin co-treated with genistin co-treated with Genistein co-treated with glycitin co-treated with glycitein] results in decreased expression of BCKDK mRNA (PMID 27424125)
- [the compound co-treated with ESR1 protein] results in increased expression of BGLAP mRNA (PMID 19347870)
- [the compound co-treated with ESR2 protein] results in increased expression of BGLAP mRNA (PMID 19347870)
- [the compound co-treated with daidzin co-treated with genistin co-treated with Genistein co-treated with glycitin co-treated with glycitein] affects the expression of BPGM mRNA (PMID 27424125)
- [the compound co-treated with ESR1 protein] results in increased expression of BSP mRNA (PMID 19347870)
- [the compound co-treated with ESR2 protein] results in increased expression of BSP mRNA (PMID 19347870)
- [the compound co-treated with daidzin co-treated with genistin co-treated with Genistein co-treated with glycitin co-treated with glycitein] results in increased expression of CABP5 mRNA (PMID 27424125)
- [the compound co-treated with daidzin co-treated with genistin co-treated with Genistein co-treated with glycitin co-treated with glycitein] affects the expression of CACYBP mRNA (PMID 27424125)
- [the compound co-treated with daidzin co-treated with genistin co-treated with Genistein co-treated with glycitin co-treated with glycitein] results in increased expression of CASP8AP2 mRNA (PMID 27424125)
- [the compound co-treated with daidzin co-treated with genistin co-treated with Genistein co-treated with glycitin co-treated with glycitein] results in increased expression of CD200R1 mRNA (PMID 27424125)
- the compound promotes the reaction [CDKN1A protein binds to CDK2 protein] (PMID 11322924)
- ESR2 affects the reaction [the compound results in increased expression of CDKN1A] (PMID 21161820)
- [the compound co-treated with daidzin co-treated with genistin co-treated with Genistein co-treated with glycitin co-treated with glycitein] affects the expression of CFAP251 mRNA (PMID 27424125)
- Glucose inhibits the reaction [the compound results in increased activity of CKB protein] (PMID 16621514)
- the compound inhibits the reaction [COMT protein results in increased methylation of 4-hydroxyestradiol] (PMID 18192686)
- Fulvestrant inhibits the reaction [the compound results in decreased expression of COMT mRNA] (PMID 18192686, 18497090)
- [Genistein co-treated with the compound] results in decreased expression of CRP protein (PMID 16332659)
- ESR1 protein inhibits the reaction [the compound results in increased expression of CXCL12 mRNA] (PMID 23384675)
- the compound inhibits the reaction [8-Bromo Cyclic Adenosine Monophosphate results in increased expression of CXCL8 mRNA] (PMID 21056929)
- [the compound co-treated with daidzin co-treated with genistin co-treated with Genistein co-treated with glycitin co-treated with glycitein] results in increased expression of CYBRD1 mRNA (PMID 27424125)
- [Genistein co-treated with biochanin A co-treated with the compound] results in decreased activity of CYP19A1 protein (PMID 16965912)
- [Genistein co-treated with biochanin A co-treated with the compound] results in decreased expression of CYP19A1 mRNA (PMID 16965912)
- the compound inhibits the reaction [Tetrachlorodibenzodioxin results in increased expression of CYP1A1 mRNA] (PMID 18451504)
- Fulvestrant inhibits the reaction [the compound results in decreased expression of CYP1A1 mRNA] (PMID 28985473)
- CYP1B1 protein affects the chemical synthesis of the compound (PMID 15479032)
- the compound inhibits the reaction [Colforsin results in increased expression of CYP21A2 mRNA] (PMID 23370353)
- [the compound co-treated with daidzin co-treated with genistin co-treated with Genistein co-treated with glycitin co-treated with glycitein] results in increased expression of DENND2D mRNA (PMID 27424125)
- [Genistein co-treated with the compound co-treated with glycitein] results in decreased expression of DOCK3 mRNA (PMID 16963248)
- [the compound co-treated with daidzin co-treated with genistin co-treated with Genistein co-treated with glycitin co-treated with glycitein] results in decreased expression of DPP9 mRNA (PMID 27424125)
- [the compound co-treated with daidzin co-treated with genistin co-treated with Genistein co-treated with glycitin co-treated with glycitein] results in increased expression of EDRF1 mRNA (PMID 27424125)
- [the compound co-treated with daidzin co-treated with genistin co-treated with Genistein co-treated with glycitin co-treated with glycitein] affects the expression of EFHD1 mRNA (PMID 27424125)
- [the compound co-treated with ESR1 protein] results in decreased expression of EGFR mRNA (PMID 19347870)
- [the compound co-treated with ESR1 protein] results in decreased expression of EGFR protein (PMID 19347870)
- [the compound co-treated with ESR2 protein] results in decreased expression of EGFR mRNA (PMID 19347870)
- [the compound co-treated with ESR2 protein] results in decreased expression of EGFR protein (PMID 19347870)
- [Genistein co-treated with the compound co-treated with glycitein] results in increased expression of EPHA1 mRNA (PMID 16963248)
- [Genistein co-treated with the compound co-treated with glycitein] results in decreased expression of ESPN mRNA (PMID 16963248)
- the compound binds to and results in increased activity of ESR1 protein (PMID 15876408, 16076101, 25012808)
- the compound inhibits the reaction [bisphenol A results in decreased expression of ESR1 mRNA] (PMID 32963737)
- the compound inhibits the reaction [Estradiol binds to ESR1 protein] (PMID 14579009)
- the compound metabolite binds to and results in increased activity of ESR1 protein (PMID 15084758)
- the compound metabolite promotes the reaction [NCOA2 protein binds to ESR1 protein] (PMID 15084758)
- the compound promotes the reaction [Estradiol results in increased activity of ESR1 protein] (PMID 16118406)
- ESR1 protein affects the reaction [the compound results in decreased expression of IL6 mRNA] (PMID 27576059)
- ESR1 protein affects the reaction [the compound results in decreased secretion of IL6 protein] (PMID 27576059)
- ESR1 protein inhibits the reaction [the compound results in increased expression of GREB1 mRNA] (PMID 23384675)
- ESR1 protein inhibits the reaction [the compound results in increased expression of PGR mRNA] (PMID 23384675)
- ESR1 protein inhibits the reaction [the compound results in increased expression of PRSS23 mRNA] (PMID 23384675)
- ESR1 protein inhibits the reaction [the compound results in increased expression of TFF1 mRNA] (PMID 23384675)
- Estradiol affects the reaction [the compound metabolite affects the activity of ESR1 protein] (PMID 16965913)
- the compound binds to and results in increased activity of ESR2 protein (PMID 16076101, 33049310, 9751507)
- [the compound co-treated with ESR2 protein] results in increased expression of PTGS2 mRNA (PMID 19347870)
- the compound inhibits the reaction [Estradiol binds to ESR2 protein] (PMID 16566672)
- the compound inhibits the reaction [KAT5 protein results in increased activity of ESR2 protein] (PMID 23857583)
- the compound metabolite binds to and results in increased activity of ESR2 protein (PMID 15084758)
- the compound promotes the reaction [Estradiol results in increased activity of ESR2 protein] (PMID 16118406)
- ESR2 affects the susceptibility to the compound (PMID 21161820)
- ESR2 gene polymorphism affects the reaction [[Genistein co-treated with the compound] affects the expression of VCAM1 protein] (PMID 16332659)
- ESR2 gene polymorphism affects the susceptibility to [Genistein co-treated with the compound] (PMID 16332659)
- Estradiol affects the reaction [the compound metabolite affects the activity of ESR2 protein] (PMID 16965913)
- the compound binds to and results in increased activity of ESRRA protein (PMID 14638870)
- the compound binds to and results in increased activity of ESRRA protein mutant form (PMID 14638870)
- the compound promotes the reaction [ESRRA protein binds to PNRC1 protein] (PMID 14638870)
- the compound binds to and results in increased activity of ESRRB protein (PMID 14638870)
- the compound promotes the reaction [ESRRB protein binds to PNRC1 protein] (PMID 14638870)
- the compound inhibits the reaction [bisphenol A results in increased expression of ESRRG mRNA] (PMID 32963737)
- the compound inhibits the reaction [bisphenol A results in increased expression of ESRRG protein] (PMID 32963737)
- the compound promotes the reaction [ESRRG protein binds to PNRC1 protein] (PMID 14638870)
- [the compound co-treated with daidzin co-treated with genistin co-treated with Genistein co-treated with glycitin co-treated with glycitein] results in decreased expression of FAM171A2 mRNA (PMID 27424125)
- [the compound co-treated with daidzin co-treated with genistin co-treated with Genistein co-treated with glycitin co-treated with glycitein] results in increased expression of FAM180A mRNA (PMID 27424125)
- [the compound co-treated with daidzin co-treated with genistin co-treated with Genistein co-treated with glycitin co-treated with glycitein] results in increased expression of FAM210B mRNA (PMID 27424125)
- [the compound co-treated with daidzin co-treated with genistin co-treated with Genistein co-treated with glycitin co-treated with glycitein] affects the expression of FAM241B mRNA (PMID 27424125)
- [the compound co-treated with daidzin co-treated with genistin co-treated with Genistein co-treated with glycitin co-treated with glycitein] results in decreased expression of FGD6 mRNA (PMID 27424125)
- [the compound co-treated with daidzin co-treated with genistin co-treated with Genistein co-treated with glycitin co-treated with glycitein] results in increased expression of FHL2 mRNA (PMID 27424125)
- [Genistein co-treated with the compound co-treated with glycitein] results in increased expression of FMN2 mRNA (PMID 16963248)
- [the compound co-treated with daidzin co-treated with genistin co-treated with Genistein co-treated with glycitin co-treated with glycitein] results in increased expression of GALNT15 mRNA (PMID 27424125)
- [the compound co-treated with daidzin co-treated with genistin co-treated with Genistein co-treated with glycitin co-treated with glycitein] affects the expression of GNG5 mRNA (PMID 27424125)
- the compound inhibits the reaction [bisphenol A results in decreased expression of GPER1 mRNA] (PMID 32963737)
- Fulvestrant inhibits the reaction [the compound results in increased expression of GREB1 mRNA] (PMID 33405908)
- [the compound co-treated with daidzin co-treated with genistin co-treated with Genistein co-treated with glycitin co-treated with glycitein] results in decreased expression of HIPK4 mRNA (PMID 27424125)
- [the compound co-treated with daidzin co-treated with genistin co-treated with Genistein co-treated with glycitin co-treated with glycitein] results in increased expression of HMCN1 mRNA (PMID 27424125)
- the compound inhibits the reaction [Colforsin results in increased expression of HSD3B2 mRNA] (PMID 23370353)
- [Genistein co-treated with the compound co-treated with glycitein] results in increased expression of IFRD2 mRNA (PMID 16963248)
- the compound inhibits the reaction [IL1B protein results in increased secretion of IL6 protein] (PMID 17266178)
- [the compound co-treated with daidzin co-treated with genistin co-treated with Genistein co-treated with glycitin co-treated with glycitein] results in increased expression of IL6R mRNA (PMID 27424125)
- [Genistein co-treated with the compound co-treated with glycitein] results in increased expression of IRF2BP1 mRNA (PMID 16963248)
- [the compound co-treated with daidzin co-treated with genistin co-treated with Genistein co-treated with glycitin co-treated with glycitein] affects the expression of ISG20L2 mRNA (PMID 27424125)
- [Genistein co-treated with the compound co-treated with glycitein] results in increased expression of KCNG2 mRNA (PMID 16963248)
- [the compound co-treated with daidzin co-treated with genistin co-treated with Genistein co-treated with glycitin co-treated with glycitein] results in increased expression of KDM5A mRNA (PMID 27424125)
- [the compound co-treated with daidzin co-treated with genistin co-treated with Genistein co-treated with glycitin co-treated with glycitein] affects the expression of KITLG mRNA (PMID 27424125)
- [the compound co-treated with daidzin co-treated with genistin co-treated with Genistein co-treated with glycitin co-treated with glycitein] affects the expression of KNSTRN mRNA (PMID 27424125)
- [the compound co-treated with daidzin co-treated with genistin co-treated with Genistein co-treated with glycitin co-treated with glycitein] affects the expression of LDLRAP1 mRNA (PMID 27424125)
- [the compound co-treated with daidzin co-treated with genistin co-treated with Genistein co-treated with glycitin co-treated with glycitein] affects the expression of LMOD1 mRNA (PMID 27424125)
- [the compound co-treated with daidzin co-treated with genistin co-treated with Genistein co-treated with glycitin co-treated with glycitein] results in decreased expression of LRG1 mRNA (PMID 27424125)
- [the compound co-treated with daidzin co-treated with genistin co-treated with Genistein co-treated with glycitin co-treated with glycitein] affects the expression of LSR mRNA (PMID 27424125)
- AG 1879 inhibits the reaction [the compound results in increased phosphorylation of MAPK1 protein] (PMID 16840783)
- AG 1879 inhibits the reaction [the compound results in increased phosphorylation of MAPK3 protein] (PMID 16840783)
- [the compound co-treated with daidzin co-treated with genistin co-treated with Genistein co-treated with glycitin co-treated with glycitein] affects the expression of MRPL33 mRNA (PMID 27424125)
- [the compound co-treated with daidzin co-treated with genistin co-treated with Genistein co-treated with glycitin co-treated with glycitein] results in decreased expression of MTMR11 mRNA (PMID 27424125)

Compound: daidzein (MeSH C004742)
